Complex: NR1H4-SETD7 complex
Species: Homo sapiens
Database: CORUM
Description: Results demonstrate that posttranslational methylation of FXR (NR1H4) by Set7/9 (SETD7) contributes to the transcriptional activation of FXR-target genes.
Synonyms: FXR-SETD7 complex
Functions: nucleus; regulation of DNA-templated transcription; histone H3 methyltransferase activity; cellular response to bile acid
Cell line: Huh-7 cells
Purification: two hybrid; coimmunoprecipitation; gst pull down
Reference: PMID 22345554

Subunits (2):
- NR1H4 (nuclear receptor subfamily 1 group H member 4): Bile acid receptor
- SETD7 (SET domain containing 7, histone lysine methyltransferase): Histone-lysine N-methyltransferase SETD7
